iIS312_Epimastigote: *Cysteine Metabolism
Organism: Trypanosoma cruzi Dm28c
6 reactions and 4 genes.

- H+ + Pyruvate + Thiocyanate => Hydrogen cyanide + Mercaptopyruvate in the cytosol. 3-mercaptopyruvate sulfurtransferase (EC 2.8.1.2), encoded by TCDM_01945.
- Acetyl-CoA + L-Serine <=> O-Acetyl-L-serine + CoA in the cytosol. Serine O-acetyltransferase (EC 2.3.1.30), encoded by TCDM_02781.
- O-Acetyl-L-serine + Thiosulfate => Acetate + S-Sulfo-L-cysteine in the cytosol. O-acetyl-L-serine sulfhydrylase (EC 2.5.1.47), encoded by TCDM_02303.
- O-Acetyl-L-serine + Hydrogen sulfide => Acetate + L-Cysteine in the cytosol. Cysteine synthase (EC 2.5.1.47, 2.5.1.65), encoded by TCDM_02303.
- ATP C10H12N5O13P3 + L-Cysteine + TRNA(Cys) => AMP C10H12N5O7P + L-Cysteinyl-tRNA(Cys) + Diphosphate in the cytosol. Cysteinyl-tRNA synthetase (EC 6.1.1.16, 6.1.1.15), encoded by TCDM_05846.
- O-Acetyl-L-serine + Reduced tryparedoxin + Thiosulfate => Acetate + L-Cysteine + H+ + Sulfite + Oxidized tryparedoxin in the cytosol. Cysteine synthase (Thiosulfate), encoded by TCDM_02303.

Genes: TCDM_02303, TCDM_01945, TCDM_02781, TCDM_05846